IARS1: pathway-derived functional interactions
Reactome functional interaction network. Organism: Homo sapiens.

- IARS1 is acted on by [activation] KIT, KITLG.
- IARS1 is acted on by [catalysis] MAPK1, MAPK3.
- IARS1 is acted on by [expression control] MYC.
- IARS1 is functionally linked, without direction, to [same complex] AIMP1, AIMP2, DARS1, EEF1E1, EPRS1, KARS1, LARS1, MARS1, QARS1, RARS1.